Relations of Homo sapiens VIT in Comparative Toxicogenomics Database, through Pathway Commons
This database curates links between chemicals and genes. Its gene-to-gene pairs are inferred by rule, often only because both genes are linked to the same chemical, so the cited papers may not show a direct effect.

VIT has its expression controlled by INS [PMID 28628672].
VIT is affected by 3-isobutyl-1-methyl-7H-xanthine [PMID 28628672]; Aflatoxin B2 alpha [PMID 30157460]; Arsenic Trioxide [PMID 19128835, 26705709]; S-(1,2-dichlorovinyl)-L-cysteine [PMID 33725128]; benzo[a]pyrene [PMID 20064835, 27901495, 30157460]; bis(2-ethylhexyl) phthalate [PMID 31163220]; bisphenol A [PMID 28628672]; cadmium atom [PMID 24376830]; cyclosporin A [PMID 27989131]; dexamethasone [PMID 25047013, 28628672]; indometacin [PMID 28628672]; nickel atom [PMID 25583101]; nickel sulfate [PMID 22714537]; silicon dioxide [PMID 23806026, 25895662]; sulforaphane [PMID 31838189]; trichostatin A [PMID 26705709]; valproic acid [PMID 23179753].